Ortholog: 2-hydroxyisoflavanone synthase
KEGG ortholog K13257
Symbol: CYP93C
EC: 1.14.14.87

Reactions catalysed:
  6,7,4'-Trihydroxyflavanone + Oxygen + [Reduced NADPH---hemoprotein reductase] <=> 2,6,7,4'-Tetrahydroxyisoflavanone + H2O + [Oxidized NADPH---hemoprotein reductase] (R07715)
  Liquiritigenin + Oxygen + [Reduced NADPH---hemoprotein reductase] <=> 2,7,4'-Trihydroxyisoflavanone + H2O + [Oxidized NADPH---hemoprotein reductase] (R07777)
  Naringenin + Oxygen + [Reduced NADPH---hemoprotein reductase] <=> 2-Hydroxy-2,3-dihydrogenistein + H2O + [Oxidized NADPH---hemoprotein reductase] (R07778)

Pathways:
  Isoflavonoid biosynthesis (map00943)
  Metabolic pathways (map01100)
  Biosynthesis of secondary metabolites (map01110)

Modules:
  Isoflavone biosynthesis, liquiritigenin/naringenin => daidzein/genistein (M00941)

Functional classification:
  KEGG Orthology (KO) > Brite Hierarchies > Protein families: metabolism > Cytochrome P450
  Enzymes > 1. Oxidoreductases > 1.14  Acting on paired donors, with incorporation or reduction of molecular oxygen > 1.14.14  With reduced flavin or flavoprotein as one donor, and incorporation of one atom of oxygen into the other donor > 1.14.14.87  2-hydroxyisoflavanone synthase
  Cytochrome P450 > Cytochrome P450, plant type > CYP93 family

Cross-references:
  GO: 0033770

References:
  Steele CL et al. Molecular characterization of the enzyme catalyzing the aryl migration reaction of isoflavonoid biosynthesis in soybean. Arch Biochem Biophys 367:146-50 (1999) PMID:10375412 [CYP93C1]
  Akashi T et al. Cloning and functional expression of a cytochrome P450 cDNA encoding 2-hydroxyisoflavanone synthase involved in biosynthesis of the isoflavonoid skeleton in licorice. Plant Physiol 121:821-8 (1999) PMID:10557230 [CYP93C2]
